4-(6-bromo-1,3-benzodioxol-5-yl)-3a,4,5,9b-3H-cyclopenta(c)quinoline
Bos taurus, Comparative Toxicogenomics Database, MeSH C568862

Interactions in context:
- 4-(6-bromo-1,3-benzodioxol-5-yl)-3a,4,5,9b-3H-cyclopenta(c)quinoline inhibits the reaction [bisphenol A results in increased expression of XIAP protein] (PMID 25663485)

Effects on cell and tissue processes:
- 4-(6-bromo-1,3-benzodioxol-5-yl)-3a,4,5,9b-3H-cyclopenta(c)quinoline inhibits the reaction [bisphenol A results in increased angiogenesis], in Endothelial Cells, Cells, Cultured (PMID 25663485)
- 4-(6-bromo-1,3-benzodioxol-5-yl)-3a,4,5,9b-3H-cyclopenta(c)quinoline inhibits the reaction [bisphenol A results in increased cell migration], in Endothelial Cells, Cells, Cultured (PMID 25663485)
- 4-(6-bromo-1,3-benzodioxol-5-yl)-3a,4,5,9b-3H-cyclopenta(c)quinoline inhibits the reaction [bisphenol A results in increased cell population proliferation], in Endothelial Cells, Cells, Cultured (PMID 25663485)
- 4-(6-bromo-1,3-benzodioxol-5-yl)-3a,4,5,9b-3H-cyclopenta(c)quinoline inhibits the reaction [bisphenol A results in increased nitric oxide biosynthetic process], in Endothelial Cells, Cells, Cultured (PMID 25663485)
